MNXR201133: reaction in the MetaNetX namespace

Reaction: adenosine 3',5'-bisphosphate (MNXM1103458) + 3alpha,20alpha-dihydroxy-5beta-pregnane 3-O-(3-sulfo-beta-D-glucuronate) (MNXM1372841) + H(+) (MNXM1) = 3'-phosphoadenylyl sulfate (MNXM1104555) + 3alpha,20alpha-dihydroxy-5beta-pregnane 3-O-(beta-D-glucuronate) (MNXM733290)
Mass and charge balanced.
Compounds:
- adenosine 3',5'-bisphosphate (MNXM1103458; chebi:58343), C10H11N5O10P2, charge -4, SMILES NC1=NC=NC2=C1N=CN2[C@@H]1O[C@H](COP(=O)([O-])[O-])[C@@H](OP(=O)([O-])[O-])[C@H]1O
- 3alpha,20alpha-dihydroxy-5beta-pregnane 3-O-(3-sulfo-beta-D-glucuronate) (MNXM1372841; chebi:178103), C27H42O11S, charge -2, SMILES C[C@H](O)[C@H]1CC[C@H]2[C@@H]3CC[C@@H]4C[C@H](O[C@@H]5O[C@H](C(=O)[O-])[C@@H](O)[C@H](OS(=O)(=O)[O-])[C@H]5O)CC[C@]4(C)[C@H]3CC[C@]12C
- H(+) (MNXM1; mnx:PROTON), H, charge 1, SMILES [H+]
- 3'-phosphoadenylyl sulfate (MNXM1104555; chebi:58339), C10H11N5O13P2S, charge -4, SMILES NC1=NC=NC2=C1N=CN2[C@@H]1O[C@H](COP(=O)([O-])OS(=O)(=O)[O-])[C@@H](OP(=O)([O-])[O-])[C@H]1O
- 3alpha,20alpha-dihydroxy-5beta-pregnane 3-O-(beta-D-glucuronate) (MNXM733290; chebi:178102), C27H43O8, charge -1, SMILES C[C@H](O)[C@H]1CC[C@H]2[C@@H]3CC[C@@H]4C[C@H](O[C@@H]5O[C@H](C(=O)[O-])[C@@H](O)[C@H](O)[C@H]5O)CC[C@]4(C)[C@H]3CC[C@]12C

The same reaction in each source database:
- Rhea 68680: 3alpha,20alpha-dihydroxy-5beta-pregnane 3-O-(beta-D-glucuronate) + 3'-phosphoadenylyl sulfate = 3alpha,20alpha-dihydroxy-5beta-pregnane 3-O-(3-sulfo-beta-D-glucuronate) + adenosine 3',5'-bisphosphate + H(+)
